One subsystem of iECBD_1354, a genome-scale metabolic model of Escherichia coli 'BL21-Gold(DE3)pLysS AG': 133 reactions and 52 genes.

1. 3-oxoacyl-[acyl-carrier-protein] reductase (n-C4:0), EC 1.1.1.100
   Acetoacetyl-ACP + H+ + Nicotinamide adenine dinucleotide phosphate - reduced ⇌ (3R)-3-Hydroxyacyl-[acyl-carrier protein] + Nicotinamide adenine dinucleotide phosphate  (cytosol)
   Genes: ECBD_2508
   MetaNetX MNXR94950

2. 3-hydroxyacyl-[acyl-carrier-protein] dehydratase (n-C4:0), EC 4.2.1.58
   (3R)-3-Hydroxyacyl-[acyl-carrier protein] → But-2-enoyl-[acyl-carrier protein] + H2O  (cytosol)
   Genes: ECBD_2641 or ECBD_3439
   MetaNetX MNXR94885

3. Enoyl-[acyl-carrier-protein] reductase (NADH) (n-C4:0), EC 2.3.1.-
   But-2-enoyl-[acyl-carrier protein] + H+ + Nicotinamide adenine dinucleotide - reduced → Butyryl-ACP (n-C4:0ACP) + Nicotinamide adenine dinucleotide  (cytosol)
   Genes: ECBD_2329
   MetaNetX MNXR97863

4. 3-oxoacyl-[acyl-carrier-protein] synthase (n-C6:0), EC 2.3.1.86
   Butyryl-ACP (n-C4:0ACP) + H+ + Malonyl-[acyl-carrier protein] → 3-Oxohexanoyl-[acyl-carrier protein] + Acyl carrier protein + CO2  (cytosol)
   Genes: ECBD_2506 or ECBD_1336
   MetaNetX MNXR94963

5. 3-oxoacyl-[acyl-carrier-protein] reductase (n-C6:0), EC 2.3.1.86, 2.3.1.-, 2.3.1.85, 1.1.1.100
   3-Oxohexanoyl-[acyl-carrier protein] + H+ + Nicotinamide adenine dinucleotide phosphate - reduced ⇌ (R)-3-Hydroxyhexanoyl-[acyl-carrier protein] + Nicotinamide adenine dinucleotide phosphate  (cytosol)
   Genes: ECBD_2508
   KEGG R04953; MetaNetX MNXR94952

6. 3-hydroxyacyl-[acyl-carrier-protein] dehydratase (n-C6:0), EC 2.3.1.85, 4.2.1.58, 2.3.1.86, 4.2.1.59, 2.3.1.-
   (R)-3-Hydroxyhexanoyl-[acyl-carrier protein] → H2O + Trans-Hex-2-enoyl-[acyl-carrier protein]  (cytosol)
   Genes: ECBD_2641 or ECBD_3439
   KEGG R04954; MetaNetX MNXR94887

7. Enoyl-[acyl-carrier-protein] reductase (NADH) (n-C6:0), EC 2.3.1.-
   H+ + Nicotinamide adenine dinucleotide - reduced + Trans-Hex-2-enoyl-[acyl-carrier protein] → Hexanoyl-ACP (n-C6:0ACP) + Nicotinamide adenine dinucleotide  (cytosol)
   Genes: ECBD_2329
   MetaNetX MNXR97865

8. 3-oxoacyl-[acyl-carrier-protein] synthase (n-C8:0), EC 2.3.1.86
   H+ + Hexanoyl-ACP (n-C6:0ACP) + Malonyl-[acyl-carrier protein] → 3-Oxooctanoyl-[acyl-carrier protein] + Acyl carrier protein + CO2  (cytosol)
   Genes: ECBD_1336 or ECBD_2506
   MetaNetX MNXR94964

9. 3-oxoacyl-[acyl-carrier-protein] reductase (n-C8:0), EC 2.3.1.86, 2.3.1.-, 2.3.1.85, 1.1.1.100
   3-Oxooctanoyl-[acyl-carrier protein] + H+ + Nicotinamide adenine dinucleotide phosphate - reduced ⇌ (R)-3-Hydroxyoctanoyl-[acyl-carrier protein] + Nicotinamide adenine dinucleotide phosphate  (cytosol)
   Genes: ECBD_2508
   KEGG R04536; MetaNetX MNXR94953

10. 3-hydroxyacyl-[acyl-carrier-protein] dehydratase (n-C8:0), EC 2.3.1.85, 4.2.1.58, 2.3.1.86, 4.2.1.61, 4.2.1.59, 2.3.1.-
   (R)-3-Hydroxyoctanoyl-[acyl-carrier protein] → H2O + Trans-Oct-2-enoyl-[acyl-carrier protein]  (cytosol)
   Genes: ECBD_2641 or ECBD_3439
   KEGG R04537; MetaNetX MNXR94888

11. Enoyl-[acyl-carrier-protein] reductase (NADPH) (n-C8:0), EC 2.3.1.86
   H+ + Nicotinamide adenine dinucleotide phosphate - reduced + Trans-Oct-2-enoyl-[acyl-carrier protein] → Nicotinamide adenine dinucleotide phosphate + Octanoyl-ACP (n-C8:0ACP)  (cytosol)
   Genes: ECBD_2329
   MetaNetX MNXR97868

12. 3-oxoacyl-[acyl-carrier-protein] synthase (n-C10:0), EC 2.3.1.86
   H+ + Malonyl-[acyl-carrier protein] + Octanoyl-ACP (n-C8:0ACP) → 3-Oxodecanoyl-[acyl-carrier protein] + Acyl carrier protein + CO2  (cytosol)
   Genes: ECBD_1336 or ECBD_2506
   MetaNetX MNXR94954

13. 3-oxoacyl-[acyl-carrier-protein] reductase (n-C10:0), EC 2.3.1.86, 2.3.1.-, 2.3.1.85, 1.1.1.100
   3-Oxodecanoyl-[acyl-carrier protein] + H+ + Nicotinamide adenine dinucleotide phosphate - reduced ⇌ (R)-3-Hydroxydecanoyl-[acyl-carrier protein] + Nicotinamide adenine dinucleotide phosphate  (cytosol)
   Genes: ECBD_2508
   KEGG R04534; MetaNetX MNXR94941

14. 3-hydroxyacyl-[acyl-carrier-protein] dehydratase (n-C10:0), EC 2.3.1.85, 4.2.1.58, 4.2.1.60, 2.3.1.86, 4.2.1.61, 4.2.1.59, 2.3.1.-
   (R)-3-Hydroxydecanoyl-[acyl-carrier protein] → H2O + Trans-Dec-2-enoyl-[acyl-carrier protein]  (cytosol)
   Genes: ECBD_2641 or ECBD_3439
   KEGG R04535; MetaNetX MNXR94876

15. Enoyl-[acyl-carrier-protein] reductase (NADH) (n-C10:0), EC 2.3.1.-
   H+ + Nicotinamide adenine dinucleotide - reduced + Trans-Dec-2-enoyl-[acyl-carrier protein] → Decanoyl-ACP (n-C10:0ACP) + Nicotinamide adenine dinucleotide  (cytosol)
   Genes: ECBD_2329
   MetaNetX MNXR97845

16. 3-oxoacyl-[acyl-carrier-protein] synthase (n-C12:0), EC 2.3.1.86
   Decanoyl-ACP (n-C10:0ACP) + H+ + Malonyl-[acyl-carrier protein] → 3-Oxododecanoyl-[acyl-carrier protein] + Acyl carrier protein + CO2  (cytosol)
   Genes: ECBD_2506 or ECBD_1336
   MetaNetX MNXR94955

17. 3-oxoacyl-[acyl-carrier-protein] reductase (n-C12:0), EC 2.3.1.86, 2.3.1.-, 2.3.1.85, 1.1.1.100
   3-Oxododecanoyl-[acyl-carrier protein] + H+ + Nicotinamide adenine dinucleotide phosphate - reduced ⇌ (R)-3-Hydroxydodecanoyl-[acyl-carrier protein] + Nicotinamide adenine dinucleotide phosphate  (cytosol)
   Genes: ECBD_2508
   KEGG R04964; MetaNetX MNXR94942

18. 3-hydroxyacyl-[acyl-carrier-protein] dehydratase (n-C12:0), EC 2.3.1.85, 4.2.1.58, 4.2.1.60, 2.3.1.86, 4.2.1.61, 4.2.1.59, 2.3.1.-
   (R)-3-Hydroxydodecanoyl-[acyl-carrier protein] → H2O + Trans-Dodec-2-enoyl-[acyl-carrier protein]  (cytosol)
   Genes: ECBD_3439 or ECBD_2641
   KEGG R04965; MetaNetX MNXR94877

19. Enoyl-[acyl-carrier-protein] reductase (NADH) (n-C12:0), EC 2.3.1.-
   H+ + Nicotinamide adenine dinucleotide - reduced + Trans-Dodec-2-enoyl-[acyl-carrier protein] → Dodecanoyl-ACP (n-C12:0ACP) + Nicotinamide adenine dinucleotide  (cytosol)
   Genes: ECBD_2329
   MetaNetX MNXR97847

20. 3-oxoacyl-[acyl-carrier-protein] synthase (n-C14:0), EC 2.3.1.86
   Dodecanoyl-ACP (n-C12:0ACP) + H+ + Malonyl-[acyl-carrier protein] → 3-Oxotetradecanoyl-[acyl-carrier protein] + Acyl carrier protein + CO2  (cytosol)
   Genes: ECBD_1336 or ECBD_2506
   MetaNetX MNXR94957

21. 3-oxoacyl-[acyl-carrier-protein] reductase (n-C14:0), EC 2.3.1.86, 2.3.1.-, 2.3.1.85, 1.1.1.100
   3-Oxotetradecanoyl-[acyl-carrier protein] + H+ + Nicotinamide adenine dinucleotide phosphate - reduced ⇌ (R)-3-Hydroxytetradecanoyl-[acyl-carrier protein] + Nicotinamide adenine dinucleotide phosphate  (cytosol)
   Genes: ECBD_2508
   KEGG R04566; MetaNetX MNXR94944

22. 3-hydroxyacyl-[acyl-carrier-protein] dehydratase (n-C14:0), EC 2.3.1.85, 2.3.1.86, 4.2.1.61, 4.2.1.59, 2.3.1.-
   (R)-3-Hydroxytetradecanoyl-[acyl-carrier protein] → H2O + Trans-Tetradec-2-enoyl-[acyl-carrier protein]  (cytosol)
   Genes: ECBD_2641 or ECBD_3439
   KEGG R04568; MetaNetX MNXR94879

23. Enoyl-[acyl-carrier-protein] reductase (NADH) (n-C14:0), EC 2.3.1.-
   H+ + Nicotinamide adenine dinucleotide - reduced + Trans-Tetradec-2-enoyl-[acyl-carrier protein] → Myristoyl-ACP (n-C14:0ACP) + Nicotinamide adenine dinucleotide  (cytosol)
   Genes: ECBD_2329
   MetaNetX MNXR97851

24. 3-oxoacyl-[acyl-carrier-protein] synthase (n-C16:0), EC 2.3.1.86
   H+ + Malonyl-[acyl-carrier protein] + Myristoyl-ACP (n-C14:0ACP) → 3-Oxohexadecanoyl-[acyl-carrier protein] + Acyl carrier protein + CO2  (cytosol)
   Genes: ECBD_1336 or ECBD_2506
   MetaNetX MNXR94959

25. 3-oxoacyl-[acyl-carrier-protein] reductase (n-C16:0), EC 2.3.1.86, 2.3.1.-, 2.3.1.85, 1.1.1.100
   3-Oxohexadecanoyl-[acyl-carrier protein] + H+ + Nicotinamide adenine dinucleotide phosphate - reduced ⇌ R-3-hydroxypalmitoyl-[acyl-carrier protein] + Nicotinamide adenine dinucleotide phosphate  (cytosol)
   Genes: ECBD_2508
   KEGG R04543; MetaNetX MNXR94946

26. 3-hydroxyacyl-[acyl-carrier-protein] dehydratase (n-C16:0), EC 2.3.1.85, 2.3.1.86, 4.2.1.61, 4.2.1.59, 2.3.1.-
   R-3-hydroxypalmitoyl-[acyl-carrier protein] → H2O + Trans-Hexadec-2-enoyl-[acyl-carrier protein]  (cytosol)
   Genes: ECBD_2641 or ECBD_3439
   KEGG R04544; MetaNetX MNXR94881

27. Enoyl-[acyl-carrier-protein] reductase (NADH) (n-C16:0), EC 1.3.1.9
   H+ + Nicotinamide adenine dinucleotide - reduced + Trans-Hexadec-2-enoyl-[acyl-carrier protein] → Nicotinamide adenine dinucleotide + Palmitoyl-ACP (n-C16:0ACP)  (cytosol)
   Genes: ECBD_2329
   MetaNetX MNXR97855

28. 3-oxoacyl-[acyl-carrier-protein] synthase (n-C18:0), EC 2.3.1.41
   H+ + Malonyl-[acyl-carrier protein] + Palmitoyl-ACP (n-C16:0ACP) → 3-Oxooctadecanoyl-[acyl-carrier protein] + Acyl carrier protein + CO2  (cytosol)
   Genes: ECBD_2506 or ECBD_1336
   MetaNetX MNXR94961

29. 3-oxoacyl-[acyl-carrier-protein] reductase (n-C18:0), EC 1.1.1.100
   3-Oxooctadecanoyl-[acyl-carrier protein] + H+ + Nicotinamide adenine dinucleotide phosphate - reduced ⇌ (R)-3-Hydroxyoctadecanoyl-[acyl-carrier protein] + Nicotinamide adenine dinucleotide phosphate  (cytosol)
   Genes: ECBD_2508
   MetaNetX MNXR94948

30. 3-hydroxyacyl-[acyl-carrier-protein] dehydratase (n-C18:0), EC 4.2.1.61, 4.2.1.-, 2.3.1.-
   (R)-3-Hydroxyoctadecanoyl-[acyl-carrier protein] → H2O + Trans-octadec-2-enoyl-[acyl-carrier protein]  (cytosol)
   Genes: ECBD_2641 or ECBD_3439
   KEGG R07764; MetaNetX MNXR94883

31. Enoyl-[acyl-carrier-protein] reductase (NADH) (n-C18:0), EC 1.3.1.9
   H+ + Nicotinamide adenine dinucleotide - reduced + Trans-octadec-2-enoyl-[acyl-carrier protein] → Nicotinamide adenine dinucleotide + Octadecanoyl-ACP (n-C18:0ACP)  (cytosol)
   Genes: ECBD_2329
   MetaNetX MNXR97859

32. Enoyl-[acyl-carrier-protein] reductase (NADPH) (n-C18:0), EC 1.3.1.10
   H+ + Nicotinamide adenine dinucleotide phosphate - reduced + Trans-octadec-2-enoyl-[acyl-carrier protein] → Nicotinamide adenine dinucleotide phosphate + Octadecanoyl-ACP (n-C18:0ACP)  (cytosol)
   Genes: ECBD_2329
   MetaNetX MNXR97860

33. Acyl-[acyl-carrier-protein] synthetase (n-C14:0), EC 6.2.1.20
   Acyl carrier protein + ATP + Tetradecanoate (n-C14:0) → AMP + Myristoyl-ACP (n-C14:0ACP) + Diphosphate  (cytosol)
   Genes: ECBD_0888 and ECBD_2507
   MetaNetX MNXR95138

34. Fatty-acyl-ACP hydrolase, EC 3.1.2.14
   H2O + Myristoyl-ACP (n-C14:0ACP) → Acyl carrier protein + H+ + Tetradecanoate (n-C14:0)  (cytosol)
   Genes: ECBD_3257
   MetaNetX MNXR99089

35. Acyl-[acyl-carrier-protein] synthetase  (n-C14:1), EC 6.2.1.20
   Acyl carrier protein + ATP + Tetradecenoate (n-C14:1) → AMP + Diphosphate + Cis-tetradec-7-enoyl-[acyl-carrier protein] (n-C14:1)  (cytosol)
   Genes: ECBD_0888 and ECBD_2507
   MetaNetX MNXR95141

36. 3-oxoacyl-[acyl-carrier-protein] synthase (n-C16:1), EC 2.3.1.41
   H+ + Malonyl-[acyl-carrier protein] + Cis-tetradec-7-enoyl-[acyl-carrier protein] (n-C14:1) → 3-oxo-cis-palm-9-eoyl-[acyl-carrier protein] + Acyl carrier protein + CO2  (cytosol)
   Genes: ECBD_1336
   MetaNetX MNXR94960

37. 3-oxoacyl-[acyl-carrier-protein] reductase (n-C16:1), EC 1.1.1.100
   3-oxo-cis-palm-9-eoyl-[acyl-carrier protein] + H+ + Nicotinamide adenine dinucleotide phosphate - reduced → (R)-3-hydroxy-cis-palm-9-eoyl-[acyl-carrier protein] + Nicotinamide adenine dinucleotide phosphate  (cytosol)
   Genes: ECBD_2508
   MetaNetX MNXR94947

38. 3-hydroxyacyl-[acyl-carrier-protein] dehydratase (n-C16:1), EC 4.2.1.61
   (R)-3-hydroxy-cis-palm-9-eoyl-[acyl-carrier protein] → H2O + Trans-3-cis-9-palmitoleoyl-[acyl-carrier protein]  (cytosol)
   Genes: ECBD_3439 or ECBD_2641
   MetaNetX MNXR94882

39. Enoyl-[acyl-carrier-protein] reductase (NADH) (n-C16:1), EC 1.3.1.9
   H+ + Nicotinamide adenine dinucleotide - reduced + Trans-3-cis-9-palmitoleoyl-[acyl-carrier protein] → Cis-hexadec-9-enoyl-[acyl-carrier protein] (n-C16:1) + Nicotinamide adenine dinucleotide  (cytosol)
   Genes: ECBD_2329
   MetaNetX MNXR97857

40. 3-oxoacyl-[acyl-carrier-protein] synthase (n-C18:1), EC 2.3.1.179
   H+ + Cis-hexadec-9-enoyl-[acyl-carrier protein] (n-C16:1) + Malonyl-[acyl-carrier protein] → 3-oxo-cis-vacc-11-enoyl-[acyl-carrier protein] + Acyl carrier protein + CO2  (cytosol)
   Genes: ECBD_2506
   MetaNetX MNXR94962

41. 3-oxoacyl-[acyl-carrier-protein] reductase (n-C18:1), EC 1.1.1.100
   3-oxo-cis-vacc-11-enoyl-[acyl-carrier protein] + H+ + Nicotinamide adenine dinucleotide phosphate - reduced → (R)-3-hydroxy-cis-vacc-11-enoyl-[acyl-carrier protein] + Nicotinamide adenine dinucleotide phosphate  (cytosol)
   Genes: ECBD_2508
   MetaNetX MNXR94949

42. 3-hydroxyacyl-[acyl-carrier-protein] dehydratase (n-C18:1), EC 4.2.1.61
   (R)-3-hydroxy-cis-vacc-11-enoyl-[acyl-carrier protein] → H2O + Trans-3-cis-11-vacceoyl-[acyl-carrier protein]  (cytosol)
   Genes: ECBD_2641 or ECBD_3439
   MetaNetX MNXR94884

43. Enoyl-[acyl-carrier-protein] reductase (NADH) (n-C18:1), EC 1.3.1.9
   H+ + Nicotinamide adenine dinucleotide - reduced + Trans-3-cis-11-vacceoyl-[acyl-carrier protein] → Nicotinamide adenine dinucleotide + Cis-octadec-11-enoyl-[acyl-carrier protein] (n-C18:1)  (cytosol)
   Genes: ECBD_2329
   MetaNetX MNXR97861

44. Enoyl-[acyl-carrier-protein] reductase (NADPH) (n-C18:1), EC 1.3.1.10
   H+ + Nicotinamide adenine dinucleotide phosphate - reduced + Trans-3-cis-11-vacceoyl-[acyl-carrier protein] → Nicotinamide adenine dinucleotide phosphate + Cis-octadec-11-enoyl-[acyl-carrier protein] (n-C18:1)  (cytosol)
   Genes: ECBD_2329
   MetaNetX MNXR97862

45. Acyl-[acyl-carrier-protein] synthetase  (n-C16:0), EC 6.2.1.20
   Acyl carrier protein + ATP + Hexadecanoate (n-C16:0) → AMP + Palmitoyl-ACP (n-C16:0ACP) + Diphosphate  (cytosol)
   Genes: ECBD_0888 and ECBD_2507
   MetaNetX MNXR95142

46. Fatty-acyl-ACP hydrolase, EC 3.1.2.14
   H2O + Palmitoyl-ACP (n-C16:0ACP) → Acyl carrier protein + H+ + Hexadecanoate (n-C16:0)  (cytosol)
   Genes: ECBD_3257
   MetaNetX MNXR99097

47. Acyl-[acyl-carrier-protein] synthetase  (n-C16:1)
   Acyl carrier protein + ATP + Hexadecenoate (n-C16:1) → AMP + Cis-hexadec-9-enoyl-[acyl-carrier protein] (n-C16:1) + Diphosphate  (cytosol)
   Genes: ECBD_0888 and ECBD_2507
   MetaNetX MNXR95143

48. Fatty-acyl-ACP hydrolase, EC 3.1.2.14
   H2O + Cis-hexadec-9-enoyl-[acyl-carrier protein] (n-C16:1) → Acyl carrier protein + H+ + Hexadecenoate (n-C16:1)  (cytosol)
   Genes: ECBD_3257
   MetaNetX MNXR99103

49. Acyl-[acyl-carrier-protein] synthetase  (n-C18:1)
   Acyl carrier protein + ATP + Octadecenoate (n-C18:1) → AMP + Cis-octadec-11-enoyl-[acyl-carrier protein] (n-C18:1) + Diphosphate  (cytosol)
   Genes: ECBD_0888 and ECBD_2507
   MetaNetX MNXR95144

50. Acyl-[acyl-carrier-protein] synthetase  (n-C18:0), EC 6.2.1.20
   Acyl carrier protein + ATP + Octadecanoate (n-C18:0) → AMP + Octadecanoyl-ACP (n-C18:0ACP) + Diphosphate  (cytosol)
   Genes: ECBD_0888 and ECBD_2507
   MetaNetX MNXR95145

51. Acyl-[acyl-carrier-protein] synthetase  (n-C12:0), EC 6.2.1.
   Acyl carrier protein + ATP + Dodecanoate (n-C12:0) → AMP + Dodecanoyl-ACP (n-C12:0ACP) + Diphosphate  (cytosol)
   Genes: ECBD_0888 and ECBD_2507
   MetaNetX MNXR95146

52. Fatty-acyl-ACP hydrolase, EC 3.1.2.21
   Dodecanoyl-ACP (n-C12:0ACP) + H2O → Acyl carrier protein + Dodecanoate (n-C12:0) + H+  (cytosol)
   Genes: ECBD_3257
   MetaNetX MNXR99087

53. Acyl-[acyl-carrier-protein] synthetase  (n-C10:0), EC 6.2.1.20
   Acyl carrier protein + ATP + Decanoate (n-C10:0) → AMP + Decanoyl-ACP (n-C10:0ACP) + Diphosphate  (cytosol)
   Genes: ECBD_0888 and ECBD_2507
   MetaNetX MNXR95147

54. Fatty-acyl-ACP hydrolase, EC 3.1.2.21
   Decanoyl-ACP (n-C10:0ACP) + H2O → Acyl carrier protein + Decanoate (n-C10:0) + H+  (cytosol)
   Genes: ECBD_3257
   MetaNetX MNXR99086

55. Acyl-[acyl-carrier-protein] synthetase  (n-C8:0), EC 6.2.1.
   Acyl carrier protein + ATP + Octanoate (n-C8:0) → AMP + Octanoyl-ACP (n-C8:0ACP) + Diphosphate  (cytosol)
   Genes: ECBD_0888 and ECBD_2507
   MetaNetX MNXR95148

56. Fatty-acyl-ACP hydrolase, EC 3.1.2.21
   H2O + Octanoyl-ACP (n-C8:0ACP) → Acyl carrier protein + H+ + Octanoate (n-C8:0)  (cytosol)
   Genes: ECBD_3257
   MetaNetX MNXR99125

57. Enoyl-[acyl-carrier-protein] reductase (NADPH) (n-C16:1), EC 1.3.1.10
   H+ + Nicotinamide adenine dinucleotide phosphate - reduced + Trans-3-cis-9-palmitoleoyl-[acyl-carrier protein] → Cis-hexadec-9-enoyl-[acyl-carrier protein] (n-C16:1) + Nicotinamide adenine dinucleotide phosphate  (cytosol)
   Genes: ECBD_2329
   MetaNetX MNXR97858

58. Fatty-acyl-ACP hydrolase, EC 3.1.2.14
   H2O + Cis-tetradec-7-enoyl-[acyl-carrier protein] (n-C14:1) → Acyl carrier protein + H+ + Tetradecenoate (n-C14:1)  (cytosol)
   Genes: ECBD_3257
   MetaNetX MNXR99093

59. Enoyl-[acyl-carrier-protein] reductase (NADPH) (n-C16:0), EC 1.3.1.10
   H+ + Nicotinamide adenine dinucleotide phosphate - reduced + Trans-Hexadec-2-enoyl-[acyl-carrier protein] → Nicotinamide adenine dinucleotide phosphate + Palmitoyl-ACP (n-C16:0ACP)  (cytosol)
   Genes: ECBD_2329
   MetaNetX MNXR97856

60. Enoyl-[acyl-carrier-protein] reductase (NADPH) (n-C14:0), EC 2.3.1.86
   H+ + Nicotinamide adenine dinucleotide phosphate - reduced + Trans-Tetradec-2-enoyl-[acyl-carrier protein] → Myristoyl-ACP (n-C14:0ACP) + Nicotinamide adenine dinucleotide phosphate  (cytosol)
   Genes: ECBD_2329
   MetaNetX MNXR97852

61. Enoyl-[acyl-carrier-protein] reductase (NADPH) (n-C12:0), EC 2.3.1.86
   H+ + Nicotinamide adenine dinucleotide phosphate - reduced + Trans-Dodec-2-enoyl-[acyl-carrier protein] → Dodecanoyl-ACP (n-C12:0ACP) + Nicotinamide adenine dinucleotide phosphate  (cytosol)
   Genes: ECBD_2329
   MetaNetX MNXR97848

62. Enoyl-[acyl-carrier-protein] reductase (NADPH) (n-C10:0), EC 2.3.1.86
   H+ + Nicotinamide adenine dinucleotide phosphate - reduced + Trans-Dec-2-enoyl-[acyl-carrier protein] → Decanoyl-ACP (n-C10:0ACP) + Nicotinamide adenine dinucleotide phosphate  (cytosol)
   Genes: ECBD_2329
   MetaNetX MNXR97846

63. Trans-2-decenoyl-ACP isomerase
   Trans-Dec-2-enoyl-[acyl-carrier protein] ⇌ Cis-dec-3-enoyl-[acyl-carrier protein] (n-C10:1)  (cytosol)
   Genes: ECBD_2641
   MetaNetX MNXR104659

64. 3-oxoacyl-[acyl-carrier-protein] synthase (n-C12:1), EC 2.3.1.41
   Cis-dec-3-enoyl-[acyl-carrier protein] (n-C10:1) + H+ + Malonyl-[acyl-carrier protein] → 3-oxo-cis-dodec-5-enoyl-[acyl-carrier protein] + Acyl carrier protein + CO2  (cytosol)
   Genes: ECBD_1336
   MetaNetX MNXR94956

65. 3-oxoacyl-[acyl-carrier-protein] reductase (n-C12:1), EC 1.1.1.100
   3-oxo-cis-dodec-5-enoyl-[acyl-carrier protein] + H+ + Nicotinamide adenine dinucleotide phosphate - reduced → (R)-3-hydroxy-cis-dodec-5-enoyl-[acyl-carrier protein] + Nicotinamide adenine dinucleotide phosphate  (cytosol)
   Genes: ECBD_2508
   MetaNetX MNXR94943

66. 3-hydroxyacyl-[acyl-carrier-protein] dehydratase (n-C12:1), EC 4.2.1.61
   (R)-3-hydroxy-cis-dodec-5-enoyl-[acyl-carrier protein] → H2O + Trans-3-cis-5-dodecenoyl-[acyl-carrier protein]  (cytosol)
   Genes: ECBD_3439 or ECBD_2641
   MetaNetX MNXR94878

67. Enoyl-[acyl-carrier-protein] reductase (NADH) (n-C12:1), EC 1.3.1.9
   H+ + Nicotinamide adenine dinucleotide - reduced + Trans-3-cis-5-dodecenoyl-[acyl-carrier protein] → Cis-dodec-5-enoyl-[acyl-carrier protein] (n-C12:1) + Nicotinamide adenine dinucleotide  (cytosol)
   Genes: ECBD_2329
   MetaNetX MNXR97849

68. 3-oxoacyl-[acyl-carrier-protein] synthase (n-C14:1), EC 2.3.1.41
   Cis-dodec-5-enoyl-[acyl-carrier protein] (n-C12:1) + H+ + Malonyl-[acyl-carrier protein] → 3-oxo-cis-myristol-7-eoyl-[acyl-carrier protein] + Acyl carrier protein + CO2  (cytosol)
   Genes: ECBD_1336
   MetaNetX MNXR94958

69. 3-oxoacyl-[acyl-carrier-protein] reductase (n-C14:1), EC 1.1.1.100
   3-oxo-cis-myristol-7-eoyl-[acyl-carrier protein] + H+ + Nicotinamide adenine dinucleotide phosphate - reduced → (R)-3-hydroxy-cis-myristol-7-eoyl-[acyl-carrier protein] + Nicotinamide adenine dinucleotide phosphate  (cytosol)
   Genes: ECBD_2508
   MetaNetX MNXR94945

70. 3-hydroxyacyl-[acyl-carrier-protein] dehydratase (n-C14:1), EC 4.2.1.61
   (R)-3-hydroxy-cis-myristol-7-eoyl-[acyl-carrier protein] → H2O + Trans-3-cis-7-myristoleoyl-[acyl-carrier protein]  (cytosol)
   Genes: ECBD_2641 or ECBD_3439
   MetaNetX MNXR94880

71. Enoyl-[acyl-carrier-protein] reductase (NADH) (n-C14:1), EC 1.3.1.9
   H+ + Nicotinamide adenine dinucleotide - reduced + Trans-3-cis-7-myristoleoyl-[acyl-carrier protein] → Nicotinamide adenine dinucleotide + Cis-tetradec-7-enoyl-[acyl-carrier protein] (n-C14:1)  (cytosol)
   Genes: ECBD_2329
   MetaNetX MNXR97853

72. Enoyl-[acyl-carrier-protein] reductase (NADPH) (n-C14:1), EC 1.3.1.10
   H+ + Nicotinamide adenine dinucleotide phosphate - reduced + Trans-3-cis-7-myristoleoyl-[acyl-carrier protein] → Nicotinamide adenine dinucleotide phosphate + Cis-tetradec-7-enoyl-[acyl-carrier protein] (n-C14:1)  (cytosol)
   Genes: ECBD_2329
   MetaNetX MNXR97854

73. Enoyl-[acyl-carrier-protein] reductase (NADPH) (n-C12:1), EC 1.3.1.10
   H+ + Nicotinamide adenine dinucleotide phosphate - reduced + Trans-3-cis-5-dodecenoyl-[acyl-carrier protein] → Cis-dodec-5-enoyl-[acyl-carrier protein] (n-C12:1) + Nicotinamide adenine dinucleotide phosphate  (cytosol)
   Genes: ECBD_2329
   MetaNetX MNXR97850

74. Enoyl-[acyl-carrier-protein] reductase (NADH) (n-C8:0), EC 2.3.1.-
   H+ + Nicotinamide adenine dinucleotide - reduced + Trans-Oct-2-enoyl-[acyl-carrier protein] → Nicotinamide adenine dinucleotide + Octanoyl-ACP (n-C8:0ACP)  (cytosol)
   Genes: ECBD_2329
   MetaNetX MNXR97867

75. Enoyl-[acyl-carrier-protein] reductase (NADPH) (n-C6:0), EC 2.3.1.86
   H+ + Nicotinamide adenine dinucleotide phosphate - reduced + Trans-Hex-2-enoyl-[acyl-carrier protein] → Hexanoyl-ACP (n-C6:0ACP) + Nicotinamide adenine dinucleotide phosphate  (cytosol)
   Genes: ECBD_2329
   MetaNetX MNXR97866

76. Enoyl-[acyl-carrier-protein] reductase (NADPH) (n-C4:0), EC 2.3.1.86
   But-2-enoyl-[acyl-carrier protein] + H+ + Nicotinamide adenine dinucleotide phosphate - reduced → Butyryl-ACP (n-C4:0ACP) + Nicotinamide adenine dinucleotide phosphate  (cytosol)
   Genes: ECBD_2329
   MetaNetX MNXR97864

77. D-alanine-D-alanine ligase (reversible), EC 6.3.2.4
   2 D-Alanine + ATP ⇌ ADP + D-Alanyl-D-alanine + H+ + Phosphate  (cytosol)
   Genes: ECBD_3283 or ECBD_3525
   Rhea 11226, 11224; KEGG R01150; MetaNetX MNXR95678

78. UDP-N-acetylmuramoyl-L-alanyl-D-glutamyl-meso-2,6-diaminopimeloyl-D-alanyl-D-alanine synthetase, EC 6.3.2.10
   D-Alanyl-D-alanine + ATP + UDP-N-acetylmuramoyl-L-alanyl-D-gamma-glutamyl-meso-2,6-diaminopimelate → ADP + H+ + Phosphate + UDP-N-acetylmuramoyl-L-alanyl-D-glutamyl-meso-2,6-diaminopimeloyl-D-alanyl-D-alanine  (cytosol)
   Genes: ECBD_3531
   MetaNetX MNXR105094

79. Phospho-N-acetylmuramoyl-pentapeptide-transferase (meso-2,6-diaminopimelate), EC 2.7.8.13
   Undecaprenyl phosphate + UDP-N-acetylmuramoyl-L-alanyl-D-glutamyl-meso-2,6-diaminopimeloyl-D-alanyl-D-alanine → Undecaprenyl-diphospho-N-acetylmuramoyl-L-alanyl-D-glutamyl-meso-2,6-diaminopimeloyl-D-alanyl-D-alanine + UMP  (cytosol)
   Genes: ECBD_3530
   MetaNetX MNXR102373

80. UDP-N-acetylglucosamine-N-acetylmuramyl-(pentapeptide)pyrophosphoryl-undecaprenol N-acetylglucosamine transferase, EC 2.4.1.227
   UDP-N-acetyl-D-glucosamine + Undecaprenyl-diphospho-N-acetylmuramoyl-L-alanyl-D-glutamyl-meso-2,6-diaminopimeloyl-D-alanyl-D-alanine → H+ + Undecaprenyl-diphospho-N-acetylmuramoyl-(N-acetylglucosamine)-L-ala-D-glu-meso-2,6-diaminopimeloyl-D-ala-D-ala + UDP  (cytosol)
   Genes: ECBD_3527
   Rhea 31228, 31227; KEGG R05032, R06174; MetaNetX MNXR139325

81. Ethanolamine ammonia-lyase, EC 4.3.1.7
   Ethanolamine → Acetaldehyde + Ammonium  (cytosol)
   Genes: ECBD_1242 and ECBD_1241
   Rhea 15313, 15314; KEGG R00749; MetaNetX MNXR97968

82. Fatty-acid-CoA ligase (hexadecenoate transport via vectoral Co-A coupling)
   ATP [cytosol] + Coenzyme A [cytosol] + H+ [periplasm] + Hexadecenoate (n-C16:1) [periplasm] → AMP [cytosol] + H+ [cytosol] + Hexadecenoyl-CoA (n-C16:1CoA) [cytosol] + Diphosphate [cytosol]
   Genes: ECBD_1837 or ECBD_1945
   MetaNetX MNXR99158

83. Fatty-acid-CoA thioesterase (hexadecenoate)
   H2O + Hexadecenoyl-CoA (n-C16:1CoA) → Coenzyme A + H+ + Hexadecenoate (n-C16:1)  (cytosol)
   Genes: ECBD_3203
   MetaNetX MNXR99132

84. Fatty-acid-CoA ligase (decanoate transport via vectoral Co-A coupling)
   ATP [cytosol] + Coenzyme A [cytosol] + Decanoate (n-C10:0) [periplasm] + H+ [periplasm] → AMP [cytosol] + Decanoyl-CoA (n-C10:0CoA) [cytosol] + H+ [cytosol] + Diphosphate [cytosol]
   Genes: ECBD_1837 or ECBD_1945
   MetaNetX MNXR99142

85. Fatty-acid-CoA thioesterase (decanoate), EC 3.1.2.2
   Decanoyl-CoA (n-C10:0CoA) + H2O → Coenzyme A + Decanoate (n-C10:0) + H+  (cytosol)
   Genes: ECBD_3203
   MetaNetX MNXR99127

86. Fatty-acid-CoA ligase (dodecanoate transport via vectoral Co-A coupling)
   ATP [cytosol] + Coenzyme A [cytosol] + Dodecanoate (n-C12:0) [periplasm] + H+ [periplasm] → AMP [cytosol] + Dodecanoyl-CoA (n-C12:0CoA) [cytosol] + H+ [cytosol] + Diphosphate [cytosol]
   Genes: ECBD_1945 or ECBD_1837
   MetaNetX MNXR99144

87. Fatty-acid-CoA thioesterase (dodecanoate), EC 3.1.2.2
   Dodecanoyl-CoA (n-C12:0CoA) + H2O → Coenzyme A + Dodecanoate (n-C12:0) + H+  (cytosol)
   Genes: ECBD_3203
   MetaNetX MNXR99128

88. Fatty-acid-CoA ligase (octadecanoate transport via vectoral Co-A coupling)
   ATP [cytosol] + Coenzyme A [cytosol] + H+ [periplasm] + Octadecanoate (n-C18:0) [periplasm] → AMP [cytosol] + H+ [cytosol] + Diphosphate [cytosol] + Stearoyl-CoA (n-C18:0CoA) [cytosol]
   Genes: ECBD_1945 or ECBD_1837
   Rhea 51723, 51720; MetaNetX MNXR99167

89. Fatty-acid-CoA thioesterase (octadecanoate), EC 3.1.2.2
   H2O + Stearoyl-CoA (n-C18:0CoA) → Coenzyme A + H+ + Octadecanoate (n-C18:0)  (cytosol)
   Genes: ECBD_3203
   Rhea 30142, 30140; KEGG R08174; MetaNetX MNXR99133

90. Fatty-acid-CoA ligase (octadecenoate transport via vectoral Co-A coupling)
   ATP [cytosol] + Coenzyme A [cytosol] + H+ [periplasm] + Octadecenoate (n-C18:1) [periplasm] → AMP [cytosol] + H+ [cytosol] + Octadecenoyl-CoA (n-C18:1CoA) [cytosol] + Diphosphate [cytosol]
   Genes: ECBD_1837 or ECBD_1945
   MetaNetX MNXR99173

91. Fatty-acid-CoA thioesterase (octadecenoate)
   H2O + Octadecenoyl-CoA (n-C18:1CoA) → Coenzyme A + H+ + Octadecenoate (n-C18:1)  (cytosol)
   Genes: ECBD_3203
   MetaNetX MNXR99134

92. Fatty-acid-CoA ligase (hexanoate transport via vectoral Co-A coupling)
   ATP [cytosol] + Coenzyme A [cytosol] + H+ [periplasm] + Hexanoate (n-C6:0) [periplasm] → AMP [cytosol] + H+ [cytosol] + Hexanoyl-CoA (n-C6:0CoA) [cytosol] + Diphosphate [cytosol]
   Genes: ECBD_1837 or ECBD_1945
   MetaNetX MNXR99204

93. Fatty-acid-CoA thioesterase (hexanoate)
   H2O + Hexanoyl-CoA (n-C6:0CoA) → Coenzyme A + H+ + Hexanoate (n-C6:0)  (cytosol)
   Genes: ECBD_3203
   MetaNetX MNXR99139

94. Fatty-acid-CoA ligase (octanoate transport via vectoral Co-A coupling)
   ATP [cytosol] + Coenzyme A [cytosol] + H+ [periplasm] + Octanoate (n-C8:0) [periplasm] → AMP [cytosol] + H+ [cytosol] + Octanoyl-CoA (n-C8:0CoA) [cytosol] + Diphosphate [cytosol]
   Genes: ECBD_1837 or ECBD_1945
   Rhea 51824, 51825; MetaNetX MNXR99206

95. Fatty-acid-CoA thioesterase (octanoate)
   H2O + Octanoyl-CoA (n-C8:0CoA) → Coenzyme A + H+ + Octanoate (n-C8:0)  (cytosol)
   Genes: ECBD_3203
   Rhea 30143, 30144; MetaNetX MNXR99140

96. Fatty-acid-CoA ligase (tetradecanoate transport via vectoral Co-A coupling)
   ATP [cytosol] + Coenzyme A [cytosol] + H+ [periplasm] + Tetradecanoate (n-C14:0) [periplasm] → AMP [cytosol] + H+ [cytosol] + Diphosphate [cytosol] + Tetradecanoyl-CoA (n-C14:0CoA) [cytosol]
   Genes: ECBD_1945 or ECBD_1837
   MetaNetX MNXR99147

97. Fatty-acid-CoA thioesterase (tetradecanoate), EC 3.1.2.2
   H2O + Tetradecanoyl-CoA (n-C14:0CoA) → Coenzyme A + H+ + Tetradecanoate (n-C14:0)  (cytosol)
   Genes: ECBD_3203
   MetaNetX MNXR99129

98. Fatty-acid-CoA ligase (tetradecenoate transport via vectoral Co-A coupling)
   ATP [cytosol] + Coenzyme A [cytosol] + H+ [periplasm] + Tetradecenoate (n-C14:1) [periplasm] → AMP [cytosol] + H+ [cytosol] + Diphosphate [cytosol] + Tetradecenoyl-CoA (n-C14:1CoA) [cytosol]
   Genes: ECBD_1945 or ECBD_1837
   MetaNetX MNXR99149

99. Fatty-acid-CoA thioesterase (tetradecenoate)
   H2O + Tetradecenoyl-CoA (n-C14:1CoA) → Coenzyme A + H+ + Tetradecenoate (n-C14:1)  (cytosol)
   Genes: ECBD_3203
   MetaNetX MNXR99130

100. Fatty-acid-CoA ligase (hexadecanoate transport via vectoral Co-A coupling)
   ATP [cytosol] + Coenzyme A [cytosol] + H+ [periplasm] + Hexadecanoate (n-C16:0) [periplasm] → AMP [cytosol] + H+ [cytosol] + Palmitoyl-CoA (n-C16:0CoA) [cytosol] + Diphosphate [cytosol]
   Genes: ECBD_1945 or ECBD_1837
   Rhea 51716, 51719; MetaNetX MNXR99155

101. Fatty-acid-CoA thioesterase (hexadecanoate), EC 3.1.2.22, 3.1.2.2
   H2O + Palmitoyl-CoA (n-C16:0CoA) → Coenzyme A + H+ + Hexadecanoate (n-C16:0)  (cytosol)
   Genes: ECBD_3203
   Rhea 16648, 16645; KEGG R01274; MetaNetX MNXR99131

102. Glucosamine-1-phosphate N-acetyltransferase, EC 2.3.1.4, 2.3.1.157
   Acetyl-CoA + D-Glucosamine 1-phosphate → N-Acetyl-D-glucosamine 1-phosphate + Coenzyme A + H+  (cytosol)
   Genes: ECBD_4302
   MetaNetX MNXR99841

103. UDP-N-acetylglucosamine diphosphorylase, EC 2.7.7.23
   N-Acetyl-D-glucosamine 1-phosphate + H+ + UTP → Diphosphate + UDP-N-acetyl-D-glucosamine  (cytosol)
   Genes: ECBD_4302
   MetaNetX MNXR105033

104. UDP-N-acetylglucosamine:undecaprenylphosphate N-acetylglucosamine -1-phosphate transferase
   UDP-N-acetyl-D-glucosamine + Undecaprenyl phosphate → UMP + Undecaprenyl diphospho N-acetyl-glucosamine  (cytosol)
   Genes: ECBD_4255
   MetaNetX MNXR95251

105. UDP-N-acetyl-D-mannosaminuronic acid transferase, EC 2.4.1.180
   UDP-N-acetyl-D-mannosaminouronate + Undecaprenyl diphospho N-acetyl-glucosamine → H+ + UDP + Undecaprenyl-diphospho-N-acetylglucosamine-N-acetylmannosaminuronate  (cytosol)
   Genes: ECBD_4244
   Rhea 28367, 28369; KEGG R04477; MetaNetX MNXR95274

106. DTDP-N-4-acetamido-4,6-dideoxy-D-galactose transferase, EC 2.4.1.325
   DTDP-4-acetamido-4,6-dideoxy-D-galactose + Undecaprenyl-diphospho-N-acetylglucosamine-N-acetylmannosaminuronate → DTDP + H+ + Undecaprenyl-diphospho N-acetylglucosamine-N-acetylmannosaminuronate-N-acetamido-4,6-dideoxy-D-galactose  (cytosol)
   Genes: ECBD_4246
   MetaNetX MNXR95151

107. UDP-N-acetylglucosamine 2-epimerase, EC 5.1.3.14
   UDP-N-acetyl-D-glucosamine ⇌ UDP-N-acetyl-D-mannosamine  (cytosol)
   Genes: ECBD_4253
   Rhea 17214, 17215; KEGG R00420; MetaNetX MNXR141025

108. UDP-N-acetyl-D-mannosamine oxidoreductase, EC 1.1.1.336
   H2O + 2 Nicotinamide adenine dinucleotide + UDP-N-acetyl-D-mannosamine → 3 H+ + 2 Nicotinamide adenine dinucleotide - reduced + UDP-N-acetyl-D-mannosaminouronate  (cytosol)
   Genes: ECBD_4252
   Rhea 25782, 25780; KEGG R03317; MetaNetX MNXR141283

109. UDP-N-acetylglucosamine 1-carboxyvinyltransferase, EC 2.5.1.7
   Phosphoenolpyruvate + UDP-N-acetyl-D-glucosamine → Phosphate + UDP-N-acetyl-3-O-(1-carboxyvinyl)-D-glucosamine  (cytosol)
   Genes: ECBD_0553
   Rhea 18681, 18682; KEGG R00660; MetaNetX MNXR105032

110. UDP-N-acetylenolpyruvoylglucosamine reductase, EC 1.3.1.98
   H+ + Nicotinamide adenine dinucleotide phosphate - reduced + UDP-N-acetyl-3-O-(1-carboxyvinyl)-D-glucosamine → Nicotinamide adenine dinucleotide phosphate + UDP-N-acetylmuramate  (cytosol)
   Genes: ECBD_4056
   Rhea 12251, 12250; KEGG R03192; MetaNetX MNXR141027

111. UDP-N-acetylmuramoyl-L-alanine synthetase, EC 6.3.2.8
   L-Alanine + ATP + UDP-N-acetylmuramate → ADP + H+ + Phosphate + UDP-N-acetylmuramoyl-L-alanine  (cytosol)
   Genes: ECBD_3526
   Rhea 23372, 23374; KEGG R03193; MetaNetX MNXR141024

112. UDP-N-acetylmuramoyl-L-alanyl-D-glutamate synthetase, EC 6.3.2.9
   ATP + D-Glutamate + UDP-N-acetylmuramoyl-L-alanine → ADP + H+ + Phosphate + UDP-N-acetylmuramoyl-L-alanyl-D-glutamate  (cytosol)
   Genes: ECBD_3529
   Rhea 16430, 16429; KEGG R02783; MetaNetX MNXR105038

113. UDP-N-acetylmuramoyl-L-alanyl-D-glutamyl-meso-2,6-diaminopimelate synthetase, EC 6.3.2.13
   Meso-2,6-Diaminoheptanedioate + ATP + UDP-N-acetylmuramoyl-L-alanyl-D-glutamate → ADP + H+ + Phosphate + UDP-N-acetylmuramoyl-L-alanyl-D-gamma-glutamyl-meso-2,6-diaminopimelate  (cytosol)
   Genes: ECBD_3532
   MetaNetX MNXR105013

114. Glucose-1-phosphate thymidylyltransferase, EC 2.7.7.24
   DTTP + D-Glucose 1-phosphate + H+ → DTDPglucose + Diphosphate  (cytosol)
   Genes: ECBD_1616 or ECBD_4250
   Rhea 15226, 15227; KEGG R02328; MetaNetX MNXR99846

115. DTDPglucose 4,6-dehydratase, EC 4.2.1.46
   DTDPglucose → DTDP-4-dehydro-6-deoxy-D-glucose + H2O  (cytosol)
   Genes: ECBD_4251 or ECBD_1614
   Rhea 17221, 17222; KEGG R06513; MetaNetX MNXR104761

116. DTDP-4-amino-4,6-dideoxy-D-glucose transaminase, EC 2.6.1.59
   DTDP-4-dehydro-6-deoxy-D-glucose + L-Glutamate → 2-Oxoglutarate + DTDP-4-amino-4,6-dideoxy-D-galactose  (cytosol)
   Genes: ECBD_4248
   Rhea 28633, 28632; KEGG R04438; MetaNetX MNXR104758

117. DTDP-4-amino-4,6-dideoxy-D-glucose acetyltransferase, EC 2.3.1.210
   Acetyl-CoA + DTDP-4-amino-4,6-dideoxy-D-galactose → Coenzyme A + DTDP-4-acetamido-4,6-dideoxy-D-galactose + H+  (cytosol)
   Genes: ECBD_4249
   Rhea 34445, 34443; KEGG R10142; MetaNetX MNXR104757

118. UTP-glucose-1-phosphate uridylyltransferase (irreversible), EC 2.7.7.9, 2.7.7.64
   D-Glucose 1-phosphate + H+ + UTP → Diphosphate + UDPglucose  (cytosol)
   Genes: ECBD_2386
   Rhea 19889, 19892; KEGG R00289; MetaNetX MNXR143121

119. UDPglucose 6-dehydrogenase, EC 1.1.1.22
   H2O + 2 Nicotinamide adenine dinucleotide + UDPglucose → 3 H+ + 2 Nicotinamide adenine dinucleotide - reduced + UDP-D-glucuronate  (cytosol)
   Genes: ECBD_1631
   Rhea 23598, 23599; KEGG R00286; MetaNetX MNXR141783

120. Glutamine-fructose-6-phosphate transaminase, EC 2.6.1.16
   D-Fructose 6-phosphate + L-Glutamine → D-Glucosamine 6-phosphate + L-Glutamate  (cytosol)
   Genes: ECBD_4303
   MetaNetX MNXR100107

121. Phosphoglucosamine mutase, EC 5.4.2.10
   D-Glucosamine 1-phosphate ⇌ D-Glucosamine 6-phosphate  (cytosol)
   Genes: ECBD_0566
   Rhea 23427, 23425; KEGG R02060; MetaNetX MNXR102526

122. Glutamate racemase, EC 5.1.1.3
   D-Glutamate ⇌ L-Glutamate  (cytosol)
   Genes: ECBD_4057
   Rhea 12813, 12814; KEGG R00260; MetaNetX MNXR100288

123. Myo-inositol 1-phosphatase, EC 3.1.3.25
   H2O + 1D-myo-Inositol 1-phosphate → Myo-Inositol + Phosphate  (cytosol)
   Genes: ECBD_1151
   Rhea 27670, 27671; KEGG R01185; MetaNetX MNXR101570

124. DTDP-4-dehydrorhamnose reductase, EC 1.1.1.133
   DTDP-4-dehydro-6-deoxy-L-mannose + H+ + Nicotinamide adenine dinucleotide phosphate - reduced → DTDP-L-rhamnose + Nicotinamide adenine dinucleotide phosphate  (cytosol)
   Genes: ECBD_1615
   Rhea 21796, 21797; KEGG R02777; MetaNetX MNXR104760

125. Undecaprenyl-diphosphatase
   H2O + Undecaprenyl diphosphate → H+ + Phosphate + Undecaprenyl phosphate  (cytosol)
   Genes: ECBD_2782 or ECBD_2341 or ECBD_0684
   Rhea 17069, 17070; MetaNetX MNXR105042

126. Undecaprenyl phosphate 4-amino-4-deoxy L-arabinose synthase
   Undecaprenyl phosphate + Uridine 5''-diphospho-{beta}-4-deoxy-4-amino-L-arabinose → Undecaprenyl phosphate-4-amino-4-deoxy-L-arabinose + UDP  (cytosol)
   Genes: ECBD_1405
   MetaNetX MNXR105134

127. Undecaprenyl-diphosphatase (periplasm)
   H2O + Undecaprenyl diphosphate → H+ + Phosphate + Undecaprenyl phosphate  (periplasm)
   Genes: ECBD_2341 or ECBD_0684 or ECBD_2782
   Rhea 17069, 17070; MetaNetX MNXR105042

128. GDP-4-dehydro-6-deoxy-D-mannose epimerase, EC 5
   GDP-4-dehydro-6-deoxy-D-mannose → GDP-4-oxo-L-fucose  (cytosol)
   Genes: ECBD_1603
   MetaNetX MNXR100087

129. GDP-4-oxo-L-fucose reductase, EC 1.1.1.271
   GDP-4-oxo-L-fucose + H+ + Nicotinamide adenine dinucleotide phosphate - reduced → GDP-L-fucose + Nicotinamide adenine dinucleotide phosphate  (cytosol)
   Genes: ECBD_1603
   MetaNetX MNXR100393

130. GDP-mannose mannosyl hydrolase
   GDP-D-mannose + H2O → GDP + H+ + D-Mannose  (cytosol)
   Genes: ECBD_1604
   Rhea 28102, 28104; MetaNetX MNXR100091

131. GDP-mannose phyrophosphatase, EC 3.6.1.-, 3.6.1.21
   GDP-D-mannose + H2O → GMP + 2 H+ + D-Mannose 1-phosphate  (cytosol)
   Genes: ECBD_1223
   Rhea 27981, 27980; KEGG R00881; MetaNetX MNXR100092

132. Mannose-1-phosphate guanylyltransferase (GDP), EC 2.7.7.22
   GDP + H+ + D-Mannose 1-phosphate → GDP-D-mannose + Phosphate  (cytosol)
   Genes: ECBD_1606
   Rhea 12906, 12908; KEGG R00883; MetaNetX MNXR101376

133. GDP-D-mannose dehydratase, EC 4.2.1.47
   GDP-D-mannose → GDP-4-dehydro-6-deoxy-D-mannose + H2O  (cytosol)
   Genes: ECBD_1602
   Rhea 23823, 23822; KEGG R00888; MetaNetX MNXR100377

Genes: ECBD_1336, ECBD_2506, ECBD_2641, ECBD_3439, ECBD_0888, ECBD_2507, ECBD_4246, ECBD_2508, ECBD_4255, ECBD_4244, ECBD_3283, ECBD_3525, ECBD_2329, ECBD_1242, ECBD_1241, ECBD_3257, ECBD_3203, ECBD_1837, ECBD_1945, ECBD_4302, ECBD_1616, ECBD_4250, ECBD_2386, ECBD_1603, ECBD_1604, ECBD_1223, ECBD_4303, ECBD_1602, ECBD_4057, ECBD_1606, ECBD_1151, ECBD_3530, ECBD_0566, ECBD_4249, ECBD_4248, ECBD_1615, ECBD_4251, ECBD_1614, ECBD_3532, ECBD_4252, ECBD_4253, ECBD_0553, ECBD_3527, ECBD_3529, ECBD_3526, ECBD_4056, ECBD_2782, ECBD_2341, ECBD_0684, ECBD_1631, ECBD_3531, ECBD_1405

Subsystem: Cell Envelope Biosynthesis